Pathway figure: Cell Signaling and Differential Protein Expression in Neuronal Differentiation of Bone Marrow Mesenchymal Stem Cells with Hypermethylated Salvador/Warts/Hippo (SWH) Pathway Genes
Paper: Cell Signaling and Differential Protein Expression in Neuronal Differentiation of Bone Marrow Mesenchymal Stem Cells with Hypermethylated Salvador/Warts/Hippo (SWH) Pathway Genes. Hui-Hung Tzeng, et al. PLoS One. 2015;10(12):e0145542. PMC4699852, F8
Candidate Mus musculus genes, from OCR of the figure and alias matching: Bdnf, Fgf8, ras, Mtor

Caption: . Schematic diagram showing the signaling pathways that support neuronal differentiation and survival.
